DTTP biosynthesis in Agaricus bisporus (White button mushroom)

Class: Pyrimidine metabolism

Member: Thymidylate synthase, gene tms1, UniProt Q9P4T7, EC 2.1.1.45
  dUMP + (6R)-5,10-methylene-5,6,7,8-tetrahydrofolate = 7,8-dihydrofolate + dTMP [RHEA:12104]
